Receptor: SLC29A3
Organism: Homo sapiens
Protein name: Equilibrative nucleoside transporter 3

Ligands in cell-cell communication lists:
1. Adenine: listed by MEBOCOST; metabolite transporter; PMID 33972798